EC 2.4.1.273: soyasaponin III rhamnosyltransferase (BRENDA)
Reaction: UDP-beta-L-rhamnose + soyasaponin III = UDP + soyasaponin I
Class: Transferases > Glycosyltransferases > Hexosyltransferases
Synonyms: GmSGT3, UGT91H4
MetaCyc pathways: soybean saponin I biosynthesis

Protein in Glycine max: GmSGT3 (D4Q9Z5) [Shibuya 2010]; UGT91H4 (A0A0R0INR5) [Yano 2018]
Natural substrates and products in Glycine max: UDP-rhamnose + soyasaponin III -> UDP + soyasaponin I (the enzyme is involved in the biosynthesis of soyasaponin I in Glycine max) [Shibuya 2010]
Substrates and products in Glycine max: UDP-rhamnose + soyasaponin III -> UDP + soyasaponin I (soyasaponin III i.e. 3beta-(2-O-beta-D-galactopyranosyl-beta-D-glucopyranosyloxyuronic acid)olean-12-ene-22beta,24-diol. The enzyme has strong sugar donor specificity for UDP-rhamnose. No activity with UDP-glucose, UDP-galactose or UDPglucuronic acid) [Shibuya 2010]; UDP-beta-L-rhamnose + soyasaponin III -> UDP + soyasaponin I [Yano 2018]
Function in Glycine max: physiological function (part of the biosynthetic pathway for soyasaponins) [Shibuya 2010]; physiological function (a double mutant lacking UGT91H9 and UGT91H4 fails to accumulate soyasaponins Ac and betag, and also soyasaponins Ab and alphag, i.e. the third Glc and Rha conjugations are both disabled) [Yano 2018]
Variants in Glycine max: R339H (mutant fails to accumulate soyasaponins Ac and betag) [Yano 2018]
Subunits in Glycine max: x * 53518, calculated from sequence [Shibuya 2010]
Molecular weight in Glycine max: 53518 Da (x * 53518, calculated from sequence) [Shibuya 2010]
pH optimum in Glycine max: 7.4 (assay at) [Shibuya 2010]
Temperature optimum in Glycine max: 37 °C (assay at) [Shibuya 2010]
Cloning in Glycine max: expression in Escherichia coli [Shibuya 2010]
Names used in Glycine max: GmSGT3 [Shibuya 2010]; UGT91H4 [Shibuya 2010, Yano 2018]; SGT3 [Yano 2018]

References:
[Shibuya 2010] Shibuya, M.; Nishimura, K.; Yasuyama, N.; Ebizuka, Y. Identification and characterization of glycosyltransferases involved in the biosynthesis of soyasaponin I in Glycine max (2010), FEBS Lett., 584, 2258-2264.
[Yano 2018] Yano, R.; Takagi, K.; Tochigi, S.; Fujisawa, Y.; Nomura, Y.; Tsuchinaga, H.; Takahashi, Y.; Takada, Y.; Kaga, A.; Anai, T.; Tsukamoto, C.; Seki, H.; Muranaka, T.; Ishimoto, M. Isolation and characterization of the soybean Sg-3 gene that is involved in genetic variation in sugar chain composition at the C-3 position in soyasaponins (2018), Plant Cell Physiol., 59, 792-805 .